glycerol-3-phosphate dehydrogenase (anaerobic)

Organism: Escherichia coli K-12

Subunits:
Anaerobic glycerol-3-phosphate dehydrogenase subunit A (glpA, UniProt P0A9C0), EC 1.1.5.3. Involved in oxidoreductase activity. Conversion of glycerol 3-phosphate to dihydroxyacetone. Uses fumarate or nitrate as electron acceptor.
Anaerobic glycerol-3-phosphate dehydrogenase subunit B (glpB, UniProt P13033), EC 1.1.5.3. Involved in electron carrier activity. Conversion of glycerol 3-phosphate to dihydroxyacetone. Uses fumarate or nitrate as electron acceptor.
Anaerobic glycerol-3-phosphate dehydrogenase subunit C (glpC, UniProt P0A996). Involved in iron-sulfur cluster binding. Electron transfer protein; may also function as the membrane anchor for the glpAB dimer.

Reactions catalysed:
Glycerol 3-phosphate + menaquinone-8 => Menaquinol 8 + Dihydroxyacetone phosphate